MIR4762 (Homo sapiens): relations recorded in Comparative Toxicogenomics Database

MIR4762 is affected by chromium(6+) [PMID 35101437]; sodium arsenite [PMID 28972549].